ST20 (Homo sapiens): relations recorded in Comparative Toxicogenomics Database

ST20 is affected by 17beta-estradiol [PMID 23019147]; Arsenic [PMID 25304211]; Copper [PMID 20971185]; N(alpha)-methyl-L-tryptophan [PMID 31054353]; Nicotine [PMID 16949557]; Resveratrol [PMID 23557933]; aristolochic acid A [PMID 33212167]; benzo[a]pyrene [PMID 27901495]; formaldehyde [PMID 23649840]; methylmercury chloride [PMID 28001369]; valproic acid [PMID 25979313].